SENP2 (SUMO1/sentrin/SMT3 specific peptidase 2)
Signalling relations curated in SPIKE. Organism: Homo sapiens.

Downstream: SENP2 inhibits (-) TCF7L2 by desumoylation [Shitashige 2008, PMID 18439914] [Yamamoto 2003, PMID 12727872]
Interacts with: CDK5RAP2 (IP) [PMID 16169070]; SUMO1 (Y2H) [PMID 15296745, 17145710]